Pathway figure: Representation of different mechanisms of estrogen signaling (adapted from Vrtačnik et al
Paper: Mechanisms of bisphenol A and its analogs as endocrine disruptors via nuclear receptors and related signaling pathways. Mark Stanojević, et al. Arch Toxicol. 2025 Mar 21;99(6). PMC12185661, F2
Text mining of the figure suggests these Homo sapiens genes: TF, MAPK1, MAPK3, MAPK11, MAPK12, MAPK13, MAPK14, MAPK8, MAPK9, MAPK10, EPHB2, CRK, AIMP2, GRAP2, AHSA1, POLDIP2, AKT1, AKT2, AKT3, PRRT2, PRKCA, PRKCB, PRKCD, PRKCE, PRKCG, PRKCH, PRKCI, PRKCQ, PRKCZ, PRKD3, HSPG2, PLCE1, PLCZ1, PLCB1, PLCB2, PLCB3, PLCB4, PLCD1, PLCD3, PLCD4, PLCG1, PLCG2

Caption: The representation of different mechanisms of estrogen signaling (adapted from Vrtačnik et al. 2014). I. The direct genomic pathway, which is considered the classical mechanism of estrogen signaling, promotes expression of the target gene by direct binding of the E2-ER dimer to the ERE. II. In the indirect genomic signaling pathway, E2-activated ERs bind DNA through protein–protein interactions with other classes of transcription factors at their respective response elements. III. The non-genomic signaling pathway begins with the binding of E2 to ERs located at the plasma membrane, which leads to the activation of various protein kinase cascades. These can ultimately lead to changes in gene expression via the phosphorylation of transcription factors. E2 17β-estradiol; ER estrogen receptor; ERE estrogen response element; P phosphate group; TF, transcription factor; TF RE, transcription factor response element; ERK extracellular signal-regulated kinases; MAPK mitogen-activated protein kinase; Pi3K phosphoinositide 3-kinase; AKT protein kinase B; PLC phospholipase C; PKC protein kinase C
